Retina homeostasis enabled by flrt2 Drer
Organism: Danio rerio
Type: Gene Ontology causal activity model

Activities:
1. activity of flrt2 [mutant phenotype: PMID 37259881]
   is causally upstream of or within retina homeostasis [mutant phenotype: PMID 37259881]

Gene products: flrt2